myceliothermophin E biosynthetic gene cluster (FunBGCs FBGC00266)

Organism: Thermothelomyces thermophilus ATCC 42464
Core enzymes: PKS-NRPS

Genes, in cluster order
- mycA (MYCTH_78013; AEO57197.1; 4123 aa, -): polyketide synthase-nonribosomal peptide synthetase MycA
- mycB (MYCTH_114667; AEO57198.1; 440 aa, -): Diels-Alderase MycB
- mycC (MYCTH_114666; AEO57199.1; 371 aa, +): trans-acting enoylreductase MycC

References: PMID 27960349, doi:10.1021/jacs.6b10452